(S)-malate:FAD oxidoreductase
KEGG reaction R01257

Equation
(S)-Malate + FAD <=> Oxaloacetate + FADH2

Compounds
FAD (C00016, C27H33N9O15P2)
Oxaloacetate (C00036, C4H4O5)
(S)-Malate (C00149, C4H6O5)
FADH2 (C01352, C27H35N9O15P2)

Substrate-product pairs
Oxaloacetate / (S)-Malate (RC00031)
FAD / FADH2 (RC00126)

Pathways
Pyruvate metabolism (map00620)

Enzymes
1.1.99.17 Transferred to (EC 1.1.5.4)

Orthologs
malate dehydrogenase (quinone) (mqo, K00116): E. coli mqo
